Kir4.1-dystrophin complex, retinal Mueller cells
Organism: Rattus norvegicus
Source: CORUM 5.0

Subunits:
1. Dmd
2. Kcnj10